Signalling family: GAP signalling
Organism: Homo sapiens
Source: CellChatDB v2

Ligand -> receptor pairs (+ joins subunits):
1. GJA5 -> GJA5 (cell-cell contact; PMID 32532966, 15094344)
2. GJA1 -> GJA5 (cell-cell contact; PMID 32532966, 15094344)
3. GJC1 -> GJA5 (cell-cell contact; PMID 32532966, 15094344)
4. GJA3 -> GJA5 (cell-cell contact; PMID 32532966, 15094344)
5. GJA1 -> GJA1 (cell-cell contact; PMID 32532966, 15094344)
6. GJC1 -> GJA1 (cell-cell contact; PMID 32532966, 15094344)
7. GJA3 -> GJA1 (cell-cell contact; PMID 32532966, 15094344)
8. GJC1 -> GJC1 (cell-cell contact; PMID 32532966, 15094344)
9. GJA3 -> GJC1 (cell-cell contact; PMID 32532966, 15094344)
10. GJA3 -> GJA3 (cell-cell contact; PMID 32532966, 15094344)

Ligand-side genes: GJA1 (Gap junction alpha-1 protein); GJA3 (Gap junction alpha-3 protein); GJA5 (Gap junction alpha-5 protein); GJC1 (Gap junction gamma-1 protein)
Receptor genes: GJA1 (Gap junction alpha-1 protein); GJA3 (Gap junction alpha-3 protein); GJA5 (Gap junction alpha-5 protein); GJC1 (Gap junction gamma-1 protein)